Caption: Bipartite metabolism of IBPs aiming to avoid the exclusive use of glucose (an indispensable carbon source of their mammalian host cells) by the IBPs for their intracellular metabolism. This strategy divides the bacterial carbon metabolism into two modules. Module 1 (green-framed), contains the upper (energy-dependent) part of the glycolytic pathway, as well as the oxidative and non-oxidative arms of PPP. These metabolic pathways are fed mainly by glucose, glucose-6P or polymers (e.g., glycogen) yielding these hexoses and deliver intermediates essential for the (energy-dependent) biosynthesis of cell envelope components, nucleotides, aromatic amino acids and NADPH, a co-factor essential for several biosynthetic pathways (especially fatty acids/lipids). The synthesis of certain cell envelope components and NADPH is indispensable for intracellular growth of the IBPs while all other components, including aromatic amino acids and nucleotides produced in module 1 can be also provided by the host cell (see Figure ). Module 2 (red-framed) comprises the lower part of glycolysis, the TCA cycle and electron transport chain (ETC). Module 2 can be fed by C3-carbon sources, such as glycerol-(3P), serine, cysteine and pyruvate, by glutamine/glutamate and possibly by TCA intermediates, e.g., malate. It delivers mainly ATP by (a) substrate phosphorylation through NAD-dependent oxidation of these carbon sources and (b) by oxidative phosphorylation via ETC which converts NADH back to NAD necessary for maintaining the oxidation of the above carbon substrates. Module 2 delivers also intermediates for the biosynthesis of several amino acids, all of which can be imported from the host cell. Indispensable is, however the production of meso-diaminopimelic acid (mDAP) and PEP for the synthesis of peptidoglycan and of Ac-CoA for the biosynthesis for specific cell-envelope-associated fatty acids/lipids (see Figure ).
Paper: To Eat and to Be Eaten: Mutual Metabolic Adaptations of Immune Cells and Intracellular Bacterial Pathogens upon Infection. Wolfgang Eisenreich, et al. Front Cell Infect Microbiol. 2017;7:316. PMC5508010, F6
Pathway figure: Bipartite metabolism of IBPs aiming to avoid the exclusive use of glucose (an indispensable carbon source of their mammalian host cells) by the IBPs for their intracellular metabolism
